A KEGG reference pathway (all organisms) (part 1 of 2)

## Reaction sequence 1
1. 2-Oxoglutarate + Acetyl-CoA => (R)-2-Hydroxybutane-1,2,4-tricarboxylate. Reaction R00271: Acetyl-CoA + H2O + 2-Oxoglutarate <=> (R)-2-Hydroxybutane-1,2,4-tricarboxylate + CoA [EC 2.3.3.14]. Catalysed by homocitrate synthase (LYS21, LYS20, K01655); methanogen homocitrate synthase (aksA, K10977).
2. (R)-2-Hydroxybutane-1,2,4-tricarboxylate => (Z)-But-1-ene-1,2,4-tricarboxylate. Reaction R03444: (R)-2-Hydroxybutane-1,2,4-tricarboxylate <=> (Z)-But-1-ene-1,2,4-tricarboxylate + H2O [EC 4.2.1.114, 4.2.1.-]. Catalysed by methanogen homoaconitase large subunit (aksD, K16792); methanogen homoaconitase small subunit (aksE, K16793); homoaconitase (ACO2, K17450).
3. (Z)-But-1-ene-1,2,4-tricarboxylate => Homoisocitrate. Reaction R04371: Homoisocitrate <=> (Z)-But-1-ene-1,2,4-tricarboxylate + H2O [EC 4.2.1.114, 4.2.1.36]. Catalysed by homoaconitate hydratase (LYS4, K01705); methanogen homoaconitase large subunit (aksD, K16792); methanogen homoaconitase small subunit (aksE, K16793).
Alternative to steps 2-3: Reaction R09720: (R)-2-Hydroxybutane-1,2,4-tricarboxylate <=> Homoisocitrate [EC 4.2.1.114]. Catalysed by methanogen homoaconitase large subunit (aksD, K16792); methanogen homoaconitase small subunit (aksE, K16793).
4. Homoisocitrate => 2-Oxoadipate. Reaction R01934: Homoisocitrate + NAD+ <=> 2-Oxoadipate + CO2 + NADH + H+ [EC 1.1.1.286, 1.1.1.87]. Catalysed by homoisocitrate dehydrogenase (LYS12, K05824); methanogen homoisocitrate dehydrogenase (aksF, K10978); isocitrate--homoisocitrate dehydrogenase (HICDH, K17753).
5. 2-Oxoadipate + Acetyl-CoA => (R)-(Homo)2-citrate. Reaction R08331: 2-Oxoadipate + Acetyl-CoA + H2O <=> (R)-(Homo)2-citrate + CoA [EC 2.3.3.-]. Catalysed by methanogen homocitrate synthase (aksA, K10977).
6. (R)-(Homo)2-citrate => cis-(Homo)2-aconitate. Reaction R10392: (R)-(Homo)2-citrate <=> cis-(Homo)2-aconitate + H2O [EC 4.2.1.114]. Catalysed by methanogen homoaconitase large subunit (aksD, K16792); methanogen homoaconitase small subunit (aksE, K16793).
7. cis-(Homo)2-aconitate => (-)-threo-Iso(homo)2-citrate. Reaction R10393: cis-(Homo)2-aconitate + H2O <=> (-)-threo-Iso(homo)2-citrate [EC 4.2.1.114]. Catalysed by methanogen homoaconitase large subunit (aksD, K16792); methanogen homoaconitase small subunit (aksE, K16793).
Alternative to steps 6-7: Reaction R10391: (R)-(Homo)2-citrate <=> (-)-threo-Iso(homo)2-citrate [EC 4.2.1.114]. Catalysed by methanogen homoaconitase large subunit (aksD, K16792); methanogen homoaconitase small subunit (aksE, K16793).
8. (-)-threo-Iso(homo)2-citrate => 2-Oxopimelate. Reaction R08214: (-)-threo-Iso(homo)2-citrate + NAD+ <=> 2-Oxopimelate + CO2 + NADH + H+ [EC 1.1.1.-]. Catalysed by methanogen homoisocitrate dehydrogenase (aksF, K10978).
9. 2-Oxopimelate + Acetyl-CoA => (R)-(Homo)3-citrate. Reaction R08332: 2-Oxopimelate + Acetyl-CoA + H2O <=> (R)-(Homo)3-citrate + CoA [EC 2.3.3.-]. Catalysed by methanogen homocitrate synthase (aksA, K10977).
10. (R)-(Homo)3-citrate => cis-(Homo)3-aconitate. Reaction R10395: (R)-(Homo)3-citrate <=> cis-(Homo)3-aconitate + H2O [EC 4.2.1.114]. Catalysed by methanogen homoaconitase large subunit (aksD, K16792); methanogen homoaconitase small subunit (aksE, K16793).
11. cis-(Homo)3-aconitate => (-)-threo-Iso(homo)3-citrate. Reaction R10396: cis-(Homo)3-aconitate + H2O <=> (-)-threo-Iso(homo)3-citrate [EC 4.2.1.114]. Catalysed by methanogen homoaconitase large subunit (aksD, K16792); methanogen homoaconitase small subunit (aksE, K16793).
Alternative to steps 10-11: Reaction R10394: (R)-(Homo)3-citrate <=> (-)-threo-Iso(homo)3-citrate [EC 4.2.1.114]. Catalysed by methanogen homoaconitase large subunit (aksD, K16792); methanogen homoaconitase small subunit (aksE, K16793).
12. (-)-threo-Iso(homo)3-citrate => 2-Oxosuberate. Reaction R08215: (-)-threo-Iso(homo)3-citrate + NAD+ <=> 2-Oxosuberate + CO2 + NADH + H+ [EC 1.1.1.-]. Catalysed by methanogen homoisocitrate dehydrogenase (aksF, K10978).

## Reaction sequence 2
1. Pyruvate => (S)-2-Acetolactate. Reaction R00226: (S)-2-Acetolactate + CO2 <=> 2 Pyruvate [EC 2.2.1.6]. Catalysed by acetolactate synthase I/II/III large subunit (ilvB, ilvG, K01652); acetolactate synthase I/III small subunit (ilvH, ilvN, K01653); acetolactate synthase II small subunit (ilvM, K11258).
2. Reaction R05071: (S)-2-Acetolactate <=> 3-Hydroxy-3-methyl-2-oxobutanoic acid [EC 1.1.1.86, 5.4.99.3]. Catalysed by ketol-acid reductoisomerase (ilvC, K00053).
3. 3-Hydroxy-3-methyl-2-oxobutanoic acid => (R)-2,3-Dihydroxy-3-methylbutanoate. Reaction R04440: (R)-2,3-Dihydroxy-3-methylbutanoate + NADP+ <=> 3-Hydroxy-3-methyl-2-oxobutanoic acid + NADPH + H+ [EC 1.1.1.86]. Catalysed by ketol-acid reductoisomerase (ilvC, K00053).
Alternative to steps 2-3: (S)-2-Acetolactate => (R)-2,3-Dihydroxy-3-methylbutanoate. Reaction R04439: (R)-2,3-Dihydroxy-3-methylbutanoate + NADP+ <=> (S)-2-Acetolactate + NADPH + H+ [EC 1.1.1.383, 1.1.1.86]. Catalysed by ketol-acid reductoisomerase (ilvC, K00053).
4. (R)-2,3-Dihydroxy-3-methylbutanoate => 3-Methyl-2-oxobutanoic acid. Reaction R04441: (R)-2,3-Dihydroxy-3-methylbutanoate <=> 3-Methyl-2-oxobutanoic acid + H2O [EC 4.2.1.9]. Catalysed by dihydroxy-acid dehydratase (ilvD, K01687).
5. 3-Methyl-2-oxobutanoic acid <=> L-Valine. Reaction R01214: L-Valine + 2-Oxoglutarate <=> 3-Methyl-2-oxobutanoic acid + L-Glutamate [EC 2.6.1.42, 2.6.1.6]. Catalysed by branched-chain amino acid aminotransferase (ilvE, K00826).
6. New starting compound: 2-Oxobutanoate => (S)-2-Aceto-2-hydroxybutanoate. Reaction R08648: Pyruvate + 2-Oxobutanoate <=> (S)-2-Aceto-2-hydroxybutanoate + CO2 [EC 2.2.1.6]. Catalysed by acetolactate synthase I/II/III large subunit (ilvB, ilvG, K01652); acetolactate synthase I/III small subunit (ilvH, ilvN, K01653); acetolactate synthase II small subunit (ilvM, K11258).
7. Reaction R05069: (S)-2-Aceto-2-hydroxybutanoate <=> (R)-3-Hydroxy-3-methyl-2-oxopentanoate [EC 1.1.1.86, 5.4.99.3]. Catalysed by ketol-acid reductoisomerase (ilvC, K00053).
8. (R)-3-Hydroxy-3-methyl-2-oxopentanoate => (R)-2,3-Dihydroxy-3-methylpentanoate. Reaction R05068: (R)-2,3-Dihydroxy-3-methylpentanoate + NADP+ <=> (R)-3-Hydroxy-3-methyl-2-oxopentanoate + NADPH + H+ [EC 1.1.1.86]. Catalysed by ketol-acid reductoisomerase (ilvC, K00053).
9. (R)-2,3-Dihydroxy-3-methylpentanoate => (S)-3-Methyl-2-oxopentanoic acid. Reaction R05070: (R)-2,3-Dihydroxy-3-methylpentanoate <=> (S)-3-Methyl-2-oxopentanoic acid + H2O [EC 4.2.1.9]. Catalysed by dihydroxy-acid dehydratase (ilvD, K01687).
10. (S)-3-Methyl-2-oxopentanoic acid <=> L-Isoleucine. Reaction R02199: L-Isoleucine + 2-Oxoglutarate <=> (S)-3-Methyl-2-oxopentanoic acid + L-Glutamate [EC 2.6.1.42]. Catalysed by branched-chain amino acid aminotransferase (ilvE, K00826).

## Reaction sequence 3
1. L-Glutamate => N-Acetyl-L-glutamate. Reaction R00259: Acetyl-CoA + L-Glutamate <=> CoA + N-Acetyl-L-glutamate [EC 2.3.1.1]. Catalysed by amino-acid N-acetyltransferase (ARG2, K00618); amino-acid N-acetyltransferase (argA, K00619); glutamate N-acetyltransferase / amino-acid N-acetyltransferase (argJ, K00620); N-acetylglutamate synthase (NAGS, K11067); argininosuccinate lyase / amino-acid N-acetyltransferase (argHA, K14681); amino-acid N-acetyltransferase (argAB, K14682); N-acetylglutamate synthase (K22476); N-acetylglutamate synthase (argO, K22477); bifunctional N-acetylglutamate synthase/kinase (K22478).
2. N-Acetyl-L-glutamate => N-Acetyl-L-glutamate 5-phosphate. Reaction R02649: ATP + N-Acetyl-L-glutamate <=> ADP + N-Acetyl-L-glutamate 5-phosphate [EC 2.7.2.8]. Catalysed by acetylglutamate kinase (argB, K00930); N-acetyl-gamma-glutamyl-phosphate reductase / acetylglutamate kinase (ARG56, K12659); bifunctional N-acetylglutamate synthase/kinase (K22478).
3. N-Acetyl-L-glutamate 5-phosphate => N-Acetyl-L-glutamate 5-semialdehyde. Reaction R03443: N-Acetyl-L-glutamate 5-semialdehyde + Orthophosphate + NADP+ <=> N-Acetyl-L-glutamate 5-phosphate + NADPH + H+ [EC 1.2.1.38]. Catalysed by N-acetyl-gamma-glutamyl-phosphate reductase (argC, K00145); N-acetyl-gamma-glutamyl-phosphate reductase / acetylglutamate kinase (ARG56, K12659).
4. N-Acetyl-L-glutamate 5-semialdehyde => N-Acetylornithine. Reaction R02283: N-Acetylornithine + 2-Oxoglutarate <=> N-Acetyl-L-glutamate 5-semialdehyde + L-Glutamate [EC 2.6.1.11]. Catalysed by acetylornithine aminotransferase (argD, K00818); acetylornithine/N-succinyldiaminopimelate aminotransferase (argD, K00821).
5. N-Acetylornithine => L-Ornithine. Reaction R00669: N-Acetylornithine + H2O <=> Acetate + L-Ornithine [EC 3.5.1.14, 3.5.1.16]. Catalysed by acetylornithine deacetylase (argE, K01438); aminoacylase (ACY1, K14677). Alternatively: Reaction R02282: N-Acetylornithine + L-Glutamate <=> L-Ornithine + N-Acetyl-L-glutamate [EC 2.3.1.35]. Catalysed by glutamate N-acetyltransferase / amino-acid N-acetyltransferase (argJ, K00620).

## Reaction sequence 4
1. L-2-Aminoadipate => LysW-gamma-L-alpha-aminoadipate. Reaction R09775: L-2-Aminoadipate + alpha-Aminoadipate carrier protein LysW + ATP <=> LysW-gamma-L-alpha-aminoadipate + ADP + Orthophosphate [EC 6.3.2.43]. Catalysed by [lysine-biosynthesis-protein LysW]---L-2-aminoadipate ligase (lysX, K05827).
2. LysW-gamma-L-alpha-aminoadipate => LysW-gamma-L-alpha-aminoadipyl 6-phosphate. Reaction R09776: LysW-gamma-L-alpha-aminoadipate + ATP <=> LysW-gamma-L-alpha-aminoadipyl 6-phosphate + ADP [EC 2.7.2.17]. Catalysed by [amino group carrier protein]-L-2-aminoadipate/L-glutamate 6-kinase (lysZ, argB, K05828).
3. LysW-gamma-L-alpha-aminoadipyl 6-phosphate => LysW-gamma-L-alpha-aminoadipate 6-semialdehyde. Reaction R09777: LysW-gamma-L-alpha-aminoadipyl 6-phosphate + NADPH + H+ <=> LysW-gamma-L-alpha-aminoadipate 6-semialdehyde + NADP+ + Orthophosphate [EC 1.2.1.103]. Catalysed by [amino group carrier protein]-6-phospho-L-2-aminoadipate/5-phospho-L-glutamate reductase (lysY, argC, K05829).
4. LysW-gamma-L-alpha-aminoadipate 6-semialdehyde => LysW-gamma-L-lysine. Reaction R09778: LysW-gamma-L-alpha-aminoadipate 6-semialdehyde + L-Glutamate <=> LysW-gamma-L-lysine + 2-Oxoglutarate [EC 2.6.1.118]. Catalysed by [amino-group carrier protein]-gamma-(L-lysyl/L-ornithyl)-L-glutamate aminotransferase (lysJ, argD, K05830).
5. LysW-gamma-L-lysine => L-Lysine. Reaction R09779: LysW-gamma-L-lysine + H2O <=> L-Lysine + alpha-Aminoadipate carrier protein LysW [EC 3.5.1.130]. Catalysed by [amino group carrier protein]-lysine/ornithine hydrolase (lysK, argE, K05831).

## Reaction sequence 5
1. L-Glutamate => LysW-L-glutamate. Reaction R10929: L-Glutamate + alpha-Aminoadipate carrier protein LysW + ATP <=> LysW-L-glutamate + ADP + Orthophosphate [EC 6.3.2.60, 6.3.2.-]. Catalysed by glutamate---[amino group carrier protein] ligase (argX, K19412).
2. LysW-L-glutamate => LysW-L-glutamyl 5-phosphate. Reaction R10930: LysW-L-glutamate + ATP <=> LysW-L-glutamyl 5-phosphate + ADP [EC 2.7.2.19, 2.7.2.-]. Catalysed by [amino group carrier protein]-L-2-aminoadipate/L-glutamate 6-kinase (lysZ, argB, K05828).
3. LysW-L-glutamyl 5-phosphate => LysW-L-glutamate 5-semialdehyde. Reaction R10931: LysW-L-glutamyl 5-phosphate + NADPH + H+ <=> LysW-L-glutamate 5-semialdehyde + NADP+ + Orthophosphate [EC 1.2.1.106]. Catalysed by [amino group carrier protein]-6-phospho-L-2-aminoadipate/5-phospho-L-glutamate reductase (lysY, argC, K05829).
4. LysW-L-glutamate 5-semialdehyde => LysW-L-ornithine. Reaction R10932: LysW-L-glutamate 5-semialdehyde + L-Glutamate <=> LysW-L-ornithine + 2-Oxoglutarate [EC 2.6.1.-]. Catalysed by [amino-group carrier protein]-gamma-(L-lysyl/L-ornithyl)-L-glutamate aminotransferase (lysJ, argD, K05830).
5. LysW-L-ornithine => L-Ornithine. Reaction R10933: LysW-L-ornithine + H2O <=> L-Ornithine + alpha-Aminoadipate carrier protein LysW [EC 3.5.1.132]. Catalysed by [amino group carrier protein]-lysine/ornithine hydrolase (lysK, argE, K05831).

## Reaction sequence 6
1. Pyruvate => (R)-2-Methylmalate. Reaction R07399: Acetyl-CoA + Pyruvate + H2O <=> (R)-2-Methylmalate + CoA [EC 2.3.3.21]. Catalysed by (R)-citramalate synthase (cimA, K09011).
2. (R)-2-Methylmalate => 2-Methylmaleate. Reaction R03896: (R)-2-Methylmalate <=> 2-Methylmaleate + H2O [EC 4.2.1.35]. Catalysed by 3-isopropylmalate/(R)-2-methylmalate dehydratase large subunit (leuC, IPMI-L, K01703); 3-isopropylmalate/(R)-2-methylmalate dehydratase small subunit (leuD, IPMI-S, K01704).
3. 2-Methylmaleate => D-erythro-3-Methylmalate. Reaction R03898: 2-Methylmaleate + H2O <=> D-erythro-3-Methylmalate [EC 4.2.1.35]. Catalysed by 3-isopropylmalate/(R)-2-methylmalate dehydratase large subunit (leuC, IPMI-L, K01703); 3-isopropylmalate/(R)-2-methylmalate dehydratase small subunit (leuD, IPMI-S, K01704).
4. D-erythro-3-Methylmalate => 2-Oxobutanoate. Reaction R00994: 2-Oxobutanoate + CO2 + NADH + H+ <=> D-erythro-3-Methylmalate + NAD+ [EC 1.1.1.85]. Catalysed by 3-isopropylmalate dehydrogenase (leuB, IMDH, K00052).

## Reaction sequence 7
1. Oxaloacetate + Acetyl-CoA => Citrate. Reaction R00351: Citrate + CoA <=> Acetyl-CoA + H2O + Oxaloacetate [EC 2.3.3.1, 2.3.3.16, 2.3.3.3, 2.3.3.5]. Catalysed by citrate synthase (CS, gltA, K01647); 2-methylcitrate synthase (prpC, K01659); citrate (Re)-synthase (K05942).
2. Citrate => Isocitrate. Reaction R01325: Citrate <=> cis-Aconitate + H2O [EC 4.2.1.3]. Catalysed by aconitate hydratase (ACO, K01681); aconitate hydratase 2 / 2-methylisocitrate dehydratase (acnB, K01682); aconitate hydratase A / 2-methylisocitrate dehydratase (acnA, K27802). Then: Reaction R01900: Isocitrate <=> cis-Aconitate + H2O [EC 4.2.1.3]. Catalysed by aconitate hydratase (ACO, K01681); aconitate hydratase 2 / 2-methylisocitrate dehydratase (acnB, K01682); aconitate hydratase A / 2-methylisocitrate dehydratase (acnA, K27802). Alternatively: Reaction R01324: Citrate <=> Isocitrate [EC 4.2.1.3]. Catalysed by aconitate hydratase (ACO, K01681); aconitate hydratase 2 / 2-methylisocitrate dehydratase (acnB, K01682); aconitate hydratase A / 2-methylisocitrate dehydratase (acnA, K27802).
3. Isocitrate => 2-Oxoglutarate. Reaction R01899: Isocitrate + NADP+ <=> Oxalosuccinate + NADPH + H+ [EC 1.1.1.42]. Catalysed by isocitrate dehydrogenase (IDH1, IDH2, K00031). Then: Reaction R00268: Oxalosuccinate <=> 2-Oxoglutarate + CO2 [EC 1.1.1.42]. Catalysed by isocitrate dehydrogenase (IDH1, IDH2, K00031). Alternatively: Reaction R00267: Isocitrate + NADP+ <=> 2-Oxoglutarate + CO2 + NADPH + H+ [EC 1.1.1.42]. Catalysed by isocitrate dehydrogenase (IDH1, IDH2, K00031). Alternatively: Reaction R00709: Isocitrate + NAD+ <=> 2-Oxoglutarate + CO2 + NADH + H+ [EC 1.1.1.286, 1.1.1.41]. Catalysed by isocitrate dehydrogenase (NAD+) (IDH3, K00030); isocitrate--homoisocitrate dehydrogenase (HICDH, K17753).

## Reaction sequence 8
1. 3-Methyl-2-oxobutanoic acid + Acetyl-CoA => alpha-Isopropylmalate. Reaction R01213: alpha-Isopropylmalate + CoA <=> Acetyl-CoA + 3-Methyl-2-oxobutanoic acid + H2O [EC 2.3.3.13]. Catalysed by 2-isopropylmalate synthase (leuA, IMS, K01649).
2. alpha-Isopropylmalate => (2R,3S)-3-Isopropylmalate. Reaction R03968: alpha-Isopropylmalate <=> 2-Isopropylmaleate + H2O [EC 4.2.1.33]. Catalysed by 3-isopropylmalate dehydratase (LEU1, K01702); 3-isopropylmalate/(R)-2-methylmalate dehydratase large subunit (leuC, IPMI-L, K01703); 3-isopropylmalate/(R)-2-methylmalate dehydratase small subunit (leuD, IPMI-S, K01704); 3-isopropylmalate/methylthioalkylmalate dehydratase small subunit (MAM-IS, IPMI2, K21359). Then: Reaction R04001: (2R,3S)-3-Isopropylmalate <=> 2-Isopropylmaleate + H2O [EC 4.2.1.33]. Catalysed by 3-isopropylmalate dehydratase (LEU1, K01702); 3-isopropylmalate/(R)-2-methylmalate dehydratase large subunit (leuC, IPMI-L, K01703); 3-isopropylmalate/(R)-2-methylmalate dehydratase small subunit (leuD, IPMI-S, K01704); 3-isopropylmalate/methylthioalkylmalate dehydratase small subunit (MAM-IS, IPMI2, K21359).
3. (2R,3S)-3-Isopropylmalate => 4-Methyl-2-oxopentanoate. Reaction R04426: (2R,3S)-3-Isopropylmalate + NAD+ <=> (2S)-2-Isopropyl-3-oxosuccinate + NADH + H+ [EC 1.1.1.85]. Catalysed by 3-isopropylmalate dehydrogenase (leuB, IMDH, K00052); 3-isopropylmalate/methylthioalkylmalate dehydrogenase (MAM-D, IMDH3, K21360). Then: Reaction R01652: 4-Methyl-2-oxopentanoate + CO2 <=> (2S)-2-Isopropyl-3-oxosuccinate [EC 1.1.1.85]. Enzyme: 3-isopropylmalate dehydrogenase.

## Reaction sequence 9
1. L-Aspartate => 4-Phospho-L-aspartate. Reaction R00480: ATP + L-Aspartate <=> ADP + 4-Phospho-L-aspartate [EC 2.7.2.4]. Catalysed by aspartate kinase (lysC, K00928).
2. 4-Phospho-L-aspartate => L-Aspartate 4-semialdehyde. Reaction R02291: L-Aspartate 4-semialdehyde + Orthophosphate + NADP+ <=> 4-Phospho-L-aspartate + NADPH + H+ [EC 1.2.1.11]. Catalysed by aspartate-semialdehyde dehydrogenase (asd, K00133).
3. L-Aspartate 4-semialdehyde => L-2,4-Diaminobutanoate. Reaction R06977: L-Glutamate + L-Aspartate 4-semialdehyde <=> 2-Oxoglutarate + L-2,4-Diaminobutanoate [EC 2.6.1.76]. Catalysed by diaminobutyrate-2-oxoglutarate transaminase (ectB, dat, K00836).
4. L-2,4-Diaminobutanoate => N(gamma)-Acetyldiaminobutyrate. Reaction R06978: L-2,4-Diaminobutanoate + Acetyl-CoA <=> N(gamma)-Acetyldiaminobutyrate + CoA [EC 2.3.1.178]. Catalysed by L-2,4-diaminobutyric acid acetyltransferase (ectA, K06718).
5. N(gamma)-Acetyldiaminobutyrate => Ectoine. Reaction R06979: N(gamma)-Acetyldiaminobutyrate <=> H2O + Ectoine [EC 4.2.1.108]. Catalysed by L-ectoine synthase (ectC, K06720).

## Further reactions
2-Oxoglutarate <=> L-Glutamate. Reaction R00258: L-Alanine + 2-Oxoglutarate <=> Pyruvate + L-Glutamate [EC 2.6.1.2]. Catalysed by alanine transaminase (GPT, ALT, K00814); alanine-synthesizing transaminase (alaA, K14260); glutamate--glyoxylate aminotransferase (GGAT, K14272).
2-Oxoglutarate => Succinyl-CoA. Reaction R00265: 2-Oxoglutarate + CoA + NADP+ <=> Succinyl-CoA + CO2 + NADPH + H+.
Links 2-Oxoglutarate + L-Phenylalanine and L-Glutamate + Phenylpyruvate. Reaction R00694: L-Phenylalanine + 2-Oxoglutarate <=> Phenylpyruvate + L-Glutamate [EC 2.6.1.1, 2.6.1.5, 2.6.1.57, 2.6.1.9]. Catalysed by aspartate aminotransferase, chloroplastic (ASP5, K00811); aspartate aminotransferase (aspB, K00812); aspartate aminotransferase (aspC, K00813); aromatic amino acid aminotransferase I / 2-aminoadipate transaminase (ARO8, K00838); aspartate aminotransferase (yhdR, K11358); aspartate aminotransferase, cytoplasmic (GOT1, AAT2, K14454); aspartate aminotransferase, mitochondrial (GOT2, K14455).
Links Phenylpyruvate and 2-Benzylmalic acid. Reaction R10500: Phenylpyruvate + Acetyl-CoA + H2O <=> 2-Benzylmalic acid + CoA [EC 2.3.3.-].
Reaction R10501: 2-Benzylmalic acid <=> 3-Benzylmalic acid [EC 4.2.1.-].
Links 3-Benzylmalic acid and 2-Oxo-4-phenylbutyric acid. Reaction R10502: 3-Benzylmalic acid + NAD+ <=> 2-Oxo-4-phenylbutyric acid + CO2 + NADH + H+ [EC 1.1.1.-].
Links 2-Oxo-4-phenylbutyric acid and L-Homophenylalanine. Reaction R10503: 2-Oxo-4-phenylbutyric acid + L-Amino acid <=> L-Homophenylalanine + 2-Oxo acid [EC 2.6.1.-].
Links L-Homophenylalanine and 3-Phenylpropionaldoxim. Reaction R08655: L-Homophenylalanine + 2 Oxygen + 2 NADPH + 2 H+ <=> 3-Phenylpropionaldoxim + 2 NADP+ + CO2 + 3 H2O [EC 1.14.13.-].
Links 2-Oxoglutarate + L-Tyrosine and L-Glutamate + 3-(4-Hydroxyphenyl)pyruvate. Reaction R00734: L-Tyrosine + 2-Oxoglutarate <=> 3-(4-Hydroxyphenyl)pyruvate + L-Glutamate [EC 2.6.1.1, 2.6.1.5, 2.6.1.57, 2.6.1.9]. Catalysed by aspartate aminotransferase, chloroplastic (ASP5, K00811); aspartate aminotransferase (aspB, K00812); aspartate aminotransferase (aspC, K00813); aromatic amino acid aminotransferase I / 2-aminoadipate transaminase (ARO8, K00838); aspartate aminotransferase (yhdR, K11358); aspartate aminotransferase, cytoplasmic (GOT1, AAT2, K14454); aspartate aminotransferase, mitochondrial (GOT2, K14455).
2-Oxoglutarate => Succinyl-CoA. Reaction R01197: 2 Reduced ferredoxin + Succinyl-CoA + CO2 + 2 H+ <=> 2 Oxidized ferredoxin + 2-Oxoglutarate + CoA [EC 1.2.7.11, 1.2.7.3]. Catalysed by 2-oxoglutarate/2-oxoacid ferredoxin oxidoreductase subunit alpha (korA, oorA, K00174); 2-oxoglutarate/2-oxoacid ferredoxin oxidoreductase subunit beta (korB, oorB, K00175); 2-oxoglutarate ferredoxin oxidoreductase subunit delta (korD, oorD, K00176); 2-oxoglutarate ferredoxin oxidoreductase subunit gamma (korC, oorC, K00177).
2-Oxoglutarate => Succinyl-CoA. Reaction R08549: 2-Oxoglutarate + CoA + NAD+ <=> Succinyl-CoA + CO2 + NADH + H+ [EC 1.2.1.105]. Catalysed by 2-oxoglutarate dehydrogenase E1 component (OGDH, sucA, K00164); dihydrolipoyl dehydrogenase (DLD, lpd, K00382); 2-oxoglutarate dehydrogenase E2 component (dihydrolipoamide succinyltransferase) (DLST, sucB, K00658); multifunctional 2-oxoglutarate metabolism enzyme (kgd, K01616).
Homoisocitrate => Oxaloglutarate. Reaction R04862: Homoisocitrate + NAD+ <=> Oxaloglutarate + NADH + H+ [EC 1.1.1.286, 1.1.1.87]. Catalysed by homoisocitrate dehydrogenase (LYS12, K05824); methanogen homoisocitrate dehydrogenase (aksF, K10978); isocitrate--homoisocitrate dehydrogenase (HICDH, K17753).
Oxaloglutarate => 2-Oxoadipate. Reaction R01936: Oxaloglutarate <=> 2-Oxoadipate + CO2 [EC 1.1.1.286, 1.1.1.87]. Catalysed by homoisocitrate dehydrogenase (LYS12, K05824); methanogen homoisocitrate dehydrogenase (aksF, K10978); isocitrate--homoisocitrate dehydrogenase (HICDH, K17753).
2-Oxoadipate => Glutaryl-CoA. Reaction R01933: 2-Oxoadipate + CoA + NAD+ <=> Glutaryl-CoA + CO2 + NADH + H+ [EC 1.2.1.-]. Catalysed by dihydrolipoyl dehydrogenase (DLD, lpd, K00382); 2-oxoglutarate dehydrogenase E2 component (dihydrolipoamide succinyltransferase) (DLST, sucB, K00658); 2-oxoadipate dehydrogenase E1 component (DHKTD1, K15791).
2-Oxoadipate <=> L-2-Aminoadipate. Reaction R01939: L-2-Aminoadipate + 2-Oxoglutarate <=> 2-Oxoadipate + L-Glutamate [EC 2.6.1.39]. Catalysed by kynurenine/2-aminoadipate aminotransferase (AADAT, KAT2, K00825); aromatic amino acid aminotransferase I / 2-aminoadipate transaminase (ARO8, K00838); 2-aminoadipate transaminase (LYSN, K05825).
Pyruvate => Acetyl-CoA. Reaction R00209: Pyruvate + CoA + NAD+ <=> Acetyl-CoA + CO2 + NADH + H+ [EC 1.2.1.104]. Catalysed by pyruvate dehydrogenase E1 component subunit alpha (PDHA, pdhA, K00161); pyruvate dehydrogenase E1 component subunit beta (PDHB, pdhB, K00162); pyruvate dehydrogenase E1 component (aceE, K00163); dihydrolipoyl dehydrogenase (DLD, lpd, K00382); pyruvate dehydrogenase E2 component (dihydrolipoyllysine-residue acetyltransferase) (DLAT, aceF, K00627).
Pyruvate => Acetyl-CoA. Reaction R01196: 2 Reduced ferredoxin + Acetyl-CoA + CO2 + 2 H+ <=> 2 Oxidized ferredoxin + Pyruvate + CoA [EC 1.2.7.1, 1.2.7.11]. Catalysed by pyruvate ferredoxin oxidoreductase alpha subunit (porA, K00169); pyruvate ferredoxin oxidoreductase beta subunit (porB, K00170); pyruvate ferredoxin oxidoreductase delta subunit (porD, K00171); pyruvate ferredoxin oxidoreductase gamma subunit (porC, porG, K00172); 2-oxoglutarate/2-oxoacid ferredoxin oxidoreductase subunit alpha (korA, oorA, K00174); 2-oxoglutarate/2-oxoacid ferredoxin oxidoreductase subunit beta (korB, oorB, K00175); 2-oxoisovalerate/pyruvate ferredoxin oxidoreductase gamma subunit (vorG, porG, K00189); pyruvate-ferredoxin/flavodoxin oxidoreductase (por, nifJ, K03737).

Name of this pathway: 2-Oxocarboxylic acid metabolism
KEGG reference pathway map01210
Class: Pathway map

2-Oxocarboxylic acids, also called 2-oxo acids and alpha-keto acids, are the most elementary set of metabolites that includes pyruvate (2-oxopropanoate), 2-oxobutanoate, oxaloacetate (2-oxosuccinate) and 2-oxoglutarate. This diagram illustrates the architecture of chain extension and modification reaction modules for 2-oxocarboxylic acids. The chain extension module RM001 is a tricarboxylic pathway where acetyl-CoA derived carbon is used to extend the chain length by one. The chain modification modules RM002 (including RM032) and RM033, together with a reductive amination step (RC00006 or RC00036), generate basic and branched-chain amino acids, respectively. The modification module RM030 is used in the biosynthesis of glucosinolates, a class of plant secondary metabolites, for conversion to oxime followed by addition of thio-glucose moiety. Furthermore, the chain extension from 2-oxoadipate to 2-oxosuberate is followed by coenzyme B biosynthesis in methonogenic archaea.
